A mathematical model


Rules and equations
- d(GH)/dt = kr1 * (((GHRH + ghr_GHRH) / t1)^n1 / (((GHRH + ghr_GHRH) / t1)^n1 + 1) + g0 * (GHS / tg0)^ng0 / (1 + (GHS / tg0)^ng0) + (1 + F1_GHS) / (1 + (SRIF_PeV / t2)^n2 + F1_GHS)) - k1 * GH
- d(SRIF_PeV)/dt = -k4 * SRIF_PeV + kr4 * (GH / t5)^n5 / ((GH / t5)^n5 + 1) + S_basal
- d(SRIF_ArC)/dt = kr2 * ((GHRH + ghr_GHRH) / t3)^n3 / (1 + ((GHRH + ghr_GHRH) / t3)^n3) - k2 * SRIF_ArC
- d(GHRH)/dt = kr3 * (1 + F2_GHS) / (1 + ((SRIF_PeV + SRIF_ArC) / t4)^n4 + F2_GHS) + ghr_GHRH * 1 - k3 * GHRH
- d(ghr_GHRH)/dt = inject - kghr * ghr_GHRH
- F1_GHS = g1 * (GHS / tg1)^ng1 / (1 + (GHS / tg1)^ng1)
- F2_GHS = g2 * (GHS / tg2)^ng2 / (1 + (GHS / tg2)^ng2)
- dghr_GHRH_dt = inject - kghr * ghr_GHRH
- inject = {0 if time < onset; C if time >= onset and time <= onset + duration; 0 if time > onset + duration}

Parameters
GH = 0 ng ml; GHS = 20; k1 = 3 first order rate constant; kr1 = 600 ng ml hr; t1 = 357 pg ml; n1 = 5; n2 = 2; g0 = 2; ng0 = 2.9; tg0 = 200; t2 = 10 pg ml; SRIF_PeV = 0 pg ml
k4 = 25 first order rate constant; kr4 = 20400 pg ml hr; t5 = 10 ng ml; n5 = 2; S_basal = 900 pg ml hr; SRIF_ArC = 0 pg ml; k2 = 25 first order rate constant; kr2 = 2200 pg ml hr; t3 = 400 pg ml; n3 = 2; GHRH = 0 pg ml; k3 = 40 first order rate constant
kr3 = 63000 pg ml hr; t4 = 28 pg ml; n4 = 5; g1 = 90000; g2 = 100; tg1 = 390; tg2 = 10000; ng1 = 3; ng2 = 2; ghr_GHRH = 0 pg ml; kghr = 15 first order rate constant; C = 10000 pg ml hr
onset = 2 hour; duration = 0.2 hour

This is Farhy2007_hGHregulation (BioModels MODEL0912096133).

Publication: PMID 17185408

This a model from the article:
Model-projected mechanistic bases for sex differences in growth hormone regulation in humans.
Farhy LS, Bowers CY, Veldhuis JD. Am J Physiol Regul Integr Comp Physiol 2007 Apr;292(4):R1577-93 17185408 ,
Abstract:
Models of physiological systems facilitate rational experimental design, inference, and prediction. A recent construct of regulated growth hormone (GH) secretion interlinks the actions of GH-releasing hormone (GHRH), somatostatin (SRIF), and GH secretagogues (GHS) with GH feedback in the rat (Farhy LS, Veldhuis JD. Am J Physiol Regul Integr Comp Physiol 288: R1649-R1663, 2005). In contrast, no comparable formalism exists to explicate GH dynamics in any other species. The present analyses explore whether a unifying model structure can represent species- and sex-defined distinctions in the human and rodent. The consensus principle that GHRH and GHS synergize in vivo but not in vitro was explicable by assuming that GHS 1) evokes GHRH release from the brain, 2) opposes inhibition by SRIF both in the hypothalamus and on the pituitary gland, and 3) stimulates pituitary GH release directly and additively with GHRH. The gender-selective principle that GH pulses are larger and more irregular in women than men was conferrable by way of 4) higher GHRH potency and 5) greater GHS efficacy. The overall construct predicts GHRH/GHS synergy in the human only in the presence of SRIF when the brain-pituitary nexus is intact, larger and more irregular GH pulses in women, and observed gender differences in feedback by GH and the single and paired actions of GHRH, GHS, and SRIF. The proposed model platform should enhance the framing and interpretation of novel clinical hypotheses and create a basis for interspecies generalization of GH-axis regulation.
This model was taken from the CellML repository and automatically converted to SBML.
The original model was: Farhy LS, Bowers CY, Veldhuis JD. (2007) - version03
The original CellML model was created by:
Lloyd, Catherine, May
The University of Auckland
The Bioengineering Institute